Pathway figure: Habitat-adapted heterologous symbiont Salinispora arenicola promotes growth and alleviates salt stress in tomato crop plants
Paper: Habitat-adapted heterologous symbiont Salinispora arenicola promotes growth and alleviates salt stress in tomato crop plants. Amayaly Becerril-Espinosa, et al. Front Plant Sci. 2022;13:920881. PMC9393590, F8

Caption: Model of habitat-adapted heterologous symbiont (HAHS)-induced changes in the light reactions of photosynthesis and associated alternative electron transfer pathways. The light energy distribution (pink side) and electron transport (blue side) of the light reactions of photosynthesis are shown. In the control plants, the photochemical energy flows to NADPH, mainly via the linear electron flow (LEF) pathway. Reduced Y(NO) and increased Y(II) indicate a lower probability of non-regulated dissipation but a higher probability of energy conduction to photochemistry as observed for HAHS-treated plants. As a result, plants exhibited higher FV/FM values and high plant growth. An increase in Chl content, the Chl a/b ratio, and beta-carotene but a reduction of XC/Chl a+b suggests a reduction of antenna size and an increase of PSII reaction centers in agreement with the increase in photosynthetic performance. High ETRMAX with a small antenna and no PSII damage indicates highly efficient energy consumption in the Calvin cycle induced by HAHS interaction. Plants under salt stress without HAHS did not exhibit differences in Y(NO) or Y(NPQ) dissipation, indicating that no induced protective mechanism was present in the antenna. However, a significant increase in Y(II) linked to lower plant size was found, suggesting that a salt-induced mechanism in tomato plants without HAHS is related to the activation of alternative sinks such as photorespiration. Induced stomatal closure due to saline stress reduces CO2/O2 ratio increases the photorespiration probability. Photorespiration reduces the energy destined for photosynthetic Calvin Benson cycle, thereby affecting plant growth. In plants treated with HAHS under saline conditions, the HAHS protects plant photosynthesis by increasing the regulated thermal energy dissipation Y(NPQ) pathway, which decreases the potential for ROS formation in the LHCII antenna. This is also reflected in high FV/FM values compared to those of the control and control + NaCl plants. PsBS, pigment-binding protein associated with photosystem II (PSII); VDE, Violaxanthin De-Epoxidase; XC, Xanthophyll cycle pigments (Zx+Ax+Vx); Zx, Zeaxanthin; Ax; Antheraxanthin, Vx, Violaxanthin; LHC, Light-Harvesting Complex; PSII, Photosystem II; OEC, oxygen-evolving complex; PQ, Plastoquinone; PQH, Plastoquinol; AOX, Alternative Oxidase; Cyt b6/f, Cytochrome b6/f; PC, Plastocyanin; PSI, Photosystem I; ROS, Reactive oxygen species; ETRMAX, Maximum electron transfer rate; Y(NO), Quantum yield of non-regulated heat dissipation and fluorescence emission; Y(II), Effective photochemical quantum yield of PSII; Y(NPQ), Quantum yield of light-induced non-photochemical fluorescence quenching.
